Pathway: selenocysteinyl-tRNA(Sec) biosynthesis
Organism: Xanthobacter versatilis

Class: Aminoacyl-tRNA biosynthesis

Sub-pathway: L-seryl-tRNA(Sec) from L-serine and tRNA(Sec)
Step 1 of 1: Serine--tRNA ligase, gene serS (Xaut_4404), UniProt A7INN1, EC 6.1.1.11
  tRNA(Ser) + L-serine + ATP = L-seryl-tRNA(Ser) + AMP + diphosphate + H(+) [RHEA:12292]
  tRNA(Sec) + L-serine + ATP = L-seryl-tRNA(Sec) + AMP + diphosphate + H(+) [RHEA:42580]
  Location: Cytoplasm
  Function: Catalyzes the attachment of serine to tRNA(Ser). Is also able to aminoacylate tRNA(Sec) with serine, to form the misacylated tRNA L-seryl-tRNA(Sec), which will be further converted into selenocysteinyl-tRNA(Sec).
  Evidence for the pathway: by sequence model
